MNXR113505: vanillate:tetrahydrofolate O-methyltransferase

Reaction: (6S)-5,6,7,8-tetrahydrofolate + vanillate = 3,4-dihydroxybenzoate + (6S)-5-methyl-5,6,7,8-tetrahydrofolate
Mass and charge balanced.
Compounds:
- (6S)-5,6,7,8-tetrahydrofolate (MNXM1103936; chebi:57453), C19H21N7O6, charge -2, SMILES NC1=NC2=C(N[C@@H](CNC3=CC=C(C(=O)N[C@@H](CCC(=O)[O-])C(=O)[O-])C=C3)CN2)C(=O)N1
- vanillate (MNXM982; chebi:16632), C8H7O4, charge -1, SMILES COC1=C(O)C=CC(C(=O)[O-])=C1
- 3,4-dihydroxybenzoate (MNXM1137687; chebi:36241), C7H5O4, charge -1, SMILES O=C([O-])C1=CC(O)=C(O)C=C1
- (6S)-5-methyl-5,6,7,8-tetrahydrofolate (MNXM1363963; chebi:18608), C20H23N7O6, charge -2, SMILES CN1C2=C(N=C(N)NC2=O)NC[C@@H]1CNC1=CC=C(C(=O)N[C@@H](CCC(=O)[O-])C(=O)[O-])C=C1
EC numbers: 2.1.1.341 (vanillate/3-O-methylgallate O-demethylase)

The same reaction in each source database:
- KEGG R10136 (vanillate:tetrahydrofolate O-methyltransferase): Vanillate + Tetrahydrofolate <=> 3,4-Dihydroxybenzoate + 5-Methyltetrahydrofolate
- Rhea 52276: vanillate + (6S)-5,6,7,8-tetrahydrofolate = (6S)-5-methyl-5,6,7,8-tetrahydrofolate + 3,4-dihydroxybenzoate
- ModelSEED rxn23757 (RXN-2.c; vanillate:tetrahydrofolate N-methyltransferase): Tetrahydrofolate + Vanillate = Protocatechuate + 5-Methyltetrahydrofolate
